Organism: Rhizobium johnstonii (strain DSM 114642 / LMG 32736 / 3841) (Rhizobium leguminosarum bv. viciae)

Sub-pathway: lipid IV(A) from (3R)-3-hydroxytetradecanoyl-[acyl-carrier-protein] and UDP-N-acetyl-alpha-D-glucosamine
Step 1 of 6: Acyl-[acyl-carrier-protein]--UDP-N-acetylglucosamine O-acyltransferase, gene lpxA (RL2231), UniProt Q1MH44, EC 2.3.1.129
  a (3R)-hydroxyacyl-[ACP] + UDP-N-acetyl-alpha-D-glucosamine = a UDP-3-O-[(3R)-3-hydroxyacyl]-N-acetyl-alpha-D-glucosamine + holo-[ACP] [RHEA:67812]
  Location: Cytoplasm
  Evidence for the pathway: by sequence model
Step 6 of 6: Tetraacyldisaccharide 4'-kinase, gene lpxK (RL0904), UniProt Q1MKV3, EC 2.7.1.130
  a lipid A disaccharide + ATP = a lipid IVA + ADP + H(+) [RHEA:67840]
  Evidence for the pathway: by sequence model

Pathway: lipid IV(A) biosynthesis (glycolipid biosynthesis) in Rhizobium johnstonii (strain DSM 114642 / LMG 32736 / 3841) (Rhizobium leguminosarum bv. viciae).
